MNXR180889: dolichyl-phosphate-mannose-glycolipid alpha-mannosyltransferase (doldpglcnacglcnacman(man(man)manman)manmanman)

Reaction: dolichyl phosphate (MNXM1107957) + PP-Dol(-a1)GlcNAc(4-b1)GlcNAc(4-b1)Man[(6-a1)Man[(6-a1)Man](3-a1)Man(2-a1)Man](3-a1)Man(2-a1)Man(2-a1)Man (MNXM148453) = PP-Dol(-a1)GlcNAc(4-b1)GlcNAc(4-b1)Man[(6-a1)Man(3-a1)Man(2-a1)Man](3-a1)Man(2-a1)Man(2-a1)Man (MNXM148447) + dolichyl beta-D-mannosyl phosphate (MNXM733595)
Not balanced or not checked.
Compounds:
- dolichyl phosphate (MNXM1107957; chebi:16214), C25H45O4P, charge 0, SMILES CC(C)=CCC/C(C)=C/CC/C(C)=C/CC/C(C)=C\CCC(C)CCOP(=O)(O)O
- PP-Dol(-a1)GlcNAc(4-b1)GlcNAc(4-b1)Man[(6-a1)Man[(6-a1)Man](3-a1)Man(2-a1)Man](3-a1)Man(2-a1)Man(2-a1)Man (MNXM148453; biggM:doldpglcnacglcnacman_man_man_manman_manmanman)
- PP-Dol(-a1)GlcNAc(4-b1)GlcNAc(4-b1)Man[(6-a1)Man(3-a1)Man(2-a1)Man](3-a1)Man(2-a1)Man(2-a1)Man (MNXM148447; biggM:doldpglcnacglcnacman_manmanman_manmanman)
- dolichyl beta-D-mannosyl phosphate (MNXM733595; chebi:17624), C31H55O9P, charge 0, SMILES CC(C)=CCC/C(C)=C/CC/C(C)=C/CC/C(C)=C\CCC(C)CCOP(=O)(O)O[C@@H]1O[C@H](CO)[C@@H](O)[C@H](O)[C@@H]1O

The same reaction in each source database:
- ModelSEED rxn35292 (dolichyl-phosphate-mannose-glycolipid alpha-mannosyltransferase (doldpglcnacglcnacman(man(man)manman)manmanman); R_DOLPMT2): Dolichyl phosphate D-mannose + PP-Dol(-a1)GlcNAc(4-b1)GlcNAc(4-b1)Man[(6-a1)Man(3-a1)Man(2-a1)Man](3-a1)Man(2-a1)Man(2-a1)Man = H+ + Dolichyl phosphate + PP-Dol(-a1)GlcNAc(4-b1)GlcNAc(4-b1)Man[(6-a1)Man[(6-a1)Man](3-a1)Man(2-a1)Man](3-a1)Man(2-a1)Man(2-a1)Man
